Drug: Succinylsulfathiazole
KEGG drug D02447
Also called: Succinylsulfathiazole monohydrate; Sulfasuxidine (TN)

## Properties
  Formula: C13H13N3O5S2. H2O
  Exact mass: 373.0402
  Mol weight: 373.4047

## Efficacy
  Antibacterial, Folic acid biosynthesis inhibitor

## Targets
  dihydropteroate synthase

## Pathways of the targets
  Folate biosynthesis (ko00790)

## Interactions
  Drug interaction

## Class
  Antibacterial
  DG01787  Sulfonamide antibacterial
  DG01784  Short-acting sulfonamide

## Classification
  Anatomical Therapeutic Chemical (ATC) classification > A ALIMENTARY TRACT AND METABOLISM > A07 ANTIDIARRHEALS, INTESTINAL ANTIINFLAMMATORY/ANTIINFECTIVE AGENTS > A07A INTESTINAL ANTIINFECTIVES > A07AB Sulfonamides > A07AB04 Succinylsulfathiazole

## Comment
  Sulfonamide
  Active form of prodrug: Sulfathiazole
  ATC code: A07AB04
  Chemical structure group: DG00088

## Cross-references
  CAS: 6101-17-3
  PubChem: 7849505
  LigandBox: D02447
